ACTL6A: pathway-derived functional interactions
Reactome functional interaction network. Organism: Homo sapiens.

- ACTL6A acts on [activation] CETN2, COPS2, COPS3, COPS4, COPS5, COPS6, COPS7A, COPS7B, COPS8, CUL4A, CUL4B, DDB1, DDB2, GPS1, RAD23B, RBX1, XPC.
- ACTL6A acts on [catalysis] H3-3A, H3C1, H3C15, H4C1.
- ACTL6A acts on and is inhibited (-) by [activation, inhibition] RPL11.
- ACTL6A is acted on by [expression control] FOS, SP1.
- ACTL6A is functionally linked, without direction, to [same complex, shared input] ARID1A, ARID1B, ARID2, BICRA, BICRAL, BRD7, BRD9, C19ORF84, CHD3, CHD4, DNMT3A, DNMT3L, DPF1, DPF2, DPF3, HDAC1, HDAC2, KAT5, MBD3, MITF, MTA1, MTA2, MTA3, PHF10, PIWIL4, RBBP4, RBBP7, RUVBL1, RUVBL2, SMARCA2, SMARCB1, SMARCC1, SMARCC2, SMARCD1, SMARCD2, SMARCD3, SMARCE1, SPOCD1, SS18L1, TRRAP, UCHL5.
- ACTL6A is functionally linked, without direction, to [same complex] ACTB, ACTR5, ACTR8, BCL11A, BCL11B, BCL7A, BCL7B, BCL7C, BRD8, DMAP1, EP400, EPC1, ING3, INO80, INO80B, INO80C, INO80D, INO80E, MCRS1, MEAF6, MORF4L1, MORF4L2, MRGBP, NFRKB, PBRM1, SMARCA4, SS18, TFPT, VPS72, YEATS4, YY1.
- ACTL6A is functionally linked, without direction, to [same reaction] CREBBP, EP300, IRF4, USF1.
- ACTL6A is functionally linked, without direction, to [shared input] ACTL6B.
- ACTL6A is inhibited by (-) [inhibition, same complex, shared input] MAX, MYC.